# alvocidib
Type: chemical
Organism: Homo sapiens
Identifier: CHEBI:47344

Targets:
- alvocidib (chemical) down-regulates CDK1 by chemical inhibition. Other
- alvocidib (chemical) down-regulates CDK2 by chemical inhibition. Other
- alvocidib (chemical) down-regulates the activity of CDK2 by chemical inhibition. PMID 22037378
- alvocidib (chemical) down-regulates the activity of CDK4 by chemical inhibition. PMID 22037378
- alvocidib (chemical) down-regulates CDK4 by chemical inhibition. Other
- alvocidib (chemical) down-regulates CDK5 by chemical inhibition. Other
- alvocidib (chemical) down-regulates CDK6 by chemical inhibition. Other
- alvocidib (chemical) down-regulates CDK7 by chemical inhibition. Other
- alvocidib (chemical) down-regulates CDK9 by chemical inhibition. Other